Relations of Homo sapiens DYNC1I2P1 in Comparative Toxicogenomics Database, through Pathway Commons

DYNC1I2P1 is affected by temozolomide [PMID 31758290].